GMP biosynthesis in Ralstonia nicotianae (strain ATCC BAA-1114 / GMI1000) (Ralstonia solanacearum)

Class: Purine metabolism

Sub-pathway: GMP from XMP (L-Gln route)
Step 1 of 1: GMP synthase [glutamine-hydrolyzing], gene guaA (RSc1431), UniProt Q8XZG4, EC 6.3.5.2
  XMP + L-glutamine + ATP + H2O = GMP + L-glutamate + AMP + diphosphate + 2 H(+) [RHEA:11680]
  Evidence for the pathway: by sequence model
